KALRN (kalirin, RhoGEF kinase)
Signalling relations curated in SPIKE. Organism: Homo sapiens.

Interacts with: DISC1 (Y2H) [PMID 17043677, 17145710]; PAM (IP) [PMID 16713569]; COIL (IP) [PMID 16713569]; FASLG [PMID 19807924]; NDEL1 (Y2H) [PMID 17043677, 17145710]; GFI1B (IP) [PMID 16713569]